Pathway: L-threonine biosynthesis
Organism: Zymomonas mobilis subsp. mobilis (strain ATCC 31821 / ZM4 / CP4)

Class: Amino-acid biosynthesis

Sub-pathway: L-threonine from L-aspartate
Step 4 of 5: Homoserine kinase, gene thrB (ZMO1600), UniProt O69015, EC 2.7.1.39
  L-homoserine + ATP = O-phospho-L-homoserine + ADP + H(+) [RHEA:13985]
  Evidence for the pathway: by sequence model
